Regulated entity: phosphonatoenolpyruvate
Type: small molecule
Organism: Homo sapiens
Identifier: CHEBI:58702

Curated causal relations that act on it:
1. ENO1 (Alpha-enolase) up-regulates the quantity of phosphonatoenolpyruvate (small molecule) by chemical modification.
  Evidence (PMID 29767008; Homo sapiens): Alpha-enolase (ENO1), also known as 2-phospho-D-glycerate hydrolase, is a metalloenzyme that catalyzes the conversion of 2-phosphoglyceric acid to phosphoenolpyruvic acid in the glycolytic pathway. Subsequent studies have shown that three types of enolase isoenzymes exist in mammals: α-enolase (ENO1) is present in almost all mature tissues; β-enolase (ENO3) exists primarily in muscle tissues; and γ-enolase (ENO2) occurs mainly in nervous and neuroendocrine tissues. All enolases are composed of two identical subunits.
2. ENO2 (Gamma-enolase) up-regulates the quantity of phosphonatoenolpyruvate (small molecule) by chemical modification.
  Evidence (PMID 29767008; Homo sapiens): Alpha-enolase (ENO1), also known as 2-phospho-D-glycerate hydrolase, is a metalloenzyme that catalyzes the conversion of 2-phosphoglyceric acid to phosphoenolpyruvic acid in the glycolytic pathway. Subsequent studies have shown that three types of enolase isoenzymes exist in mammals: α-enolase (ENO1) is present in almost all mature tissues; β-enolase (ENO3) exists primarily in muscle tissues; and γ-enolase (ENO2) occurs mainly in nervous and neuroendocrine tissues. All enolases are composed of two identical subunits.
3. ENO3 (Beta-enolase) up-regulates the quantity of phosphonatoenolpyruvate (small molecule) by chemical modification.
  Evidence (PMID 29767008; Homo sapiens): Alpha-enolase (ENO1), also known as 2-phospho-D-glycerate hydrolase, is a metalloenzyme that catalyzes the conversion of 2-phosphoglyceric acid to phosphoenolpyruvic acid in the glycolytic pathway. Subsequent studies have shown that three types of enolase isoenzymes exist in mammals: α-enolase (ENO1) is present in almost all mature tissues; β-enolase (ENO3) exists primarily in muscle tissues; and γ-enolase (ENO2) occurs mainly in nervous and neuroendocrine tissues. All enolases are composed of two identical subunits.
4. Enolase (protein family: ENO1, ENO2, ENO3) up-regulates the quantity of phosphonatoenolpyruvate (small molecule) by chemical modification.
  Evidence (PMID 29767008; Homo sapiens): Alpha-enolase (ENO1), also known as 2-phospho-D-glycerate hydrolase, is a metalloenzyme that catalyzes the conversion of 2-phosphoglyceric acid to phosphoenolpyruvic acid in the glycolytic pathway. Subsequent studies have shown that three types of enolase isoenzymes exist in mammals: α-enolase (ENO1) is present in almost all mature tissues; β-enolase (ENO3) exists primarily in muscle tissues; and γ-enolase (ENO2) occurs mainly in nervous and neuroendocrine tissues. All enolases are composed of two identical subunits.
5. PCK1 (Phosphoenolpyruvate carboxykinase, cytosolic [GTP]) up-regulates the quantity of phosphonatoenolpyruvate (small molecule) by chemical modification.
  Evidence (PMID 30193097; Homo sapiens): PCK1 regulates an essential rate-limiting step by catalyzing the reversible conversion of oxaloacetate (OAA) into phosphoenolpyruvate (PEP).
6. PCK2 (Phosphoenolpyruvate carboxykinase [GTP], mitochondrial) up-regulates the quantity of phosphonatoenolpyruvate (small molecule) by chemical modification.
  Evidence (PMID 24632615; Homo sapiens): Phosphoenolpyruvate carboxykinase (PEPCK, EC 4.1.1.32) is a key enzyme of gluconeogenesis. Two isoforms exist, a cytoplasmic form (PCK1, PEPCK-C) and a mitochondrial isoform (PCK2, PEPCK-M). PEPCK activity is present at significant levels in the liver, but also in the kidney and in brown and white adipose tissue. PEPCK, which converts oxaloacetate (OAA) to PEP, has an important role in glucose formation, but also for the generation of glycerol and serine.
7. 2-phosphonato-D-glycerate(3-) (small molecule) up-regulates the quantity of phosphonatoenolpyruvate (small molecule) as its precursor.
  Evidence (PMID 29767008; Homo sapiens): Alpha-enolase (ENO1), also known as 2-phospho-D-glycerate hydrolase, is a metalloenzyme that catalyzes the conversion of 2-phosphoglyceric acid to phosphoenolpyruvic acid in the glycolytic pathway. Subsequent studies have shown that three types of enolase isoenzymes exist in mammals: α-enolase (ENO1) is present in almost all mature tissues; β-enolase (ENO3) exists primarily in muscle tissues; and γ-enolase (ENO2) occurs mainly in nervous and neuroendocrine tissues. All enolases are composed of two identical subunits.
8. oxaloacetate(2-) (small molecule) up-regulates the quantity of phosphonatoenolpyruvate (small molecule) as its precursor.
  Evidence (PMID 30193097; Homo sapiens): PCK1 regulates an essential rate-limiting step by catalyzing the reversible conversion of oxaloacetate (OAA) into phosphoenolpyruvate (PEP).
  Evidence (PMID 24632615; Homo sapiens): Phosphoenolpyruvate carboxykinase (PEPCK, EC 4.1.1.32) is a key enzyme of gluconeogenesis. Two isoforms exist, a cytoplasmic form (PCK1, PEPCK-C) and a mitochondrial isoform (PCK2, PEPCK-M). PEPCK activity is present at significant levels in the liver, but also in the kidney and in brown and white adipose tissue. PEPCK, which converts oxaloacetate (OAA) to PEP, has an important role in glucose formation, but also for the generation of glycerol and serine.
9. PK (protein family: PKM, PKLR) down-regulates the quantity of phosphonatoenolpyruvate (small molecule) by chemical modification.
  Evidence (PMID 15996096; Homo sapiens): Pyruvate kinase (PK)1 is an important regulatory enzyme that is able to generate ATP under hypoxic conditions as well as regulate glucose consumption. Pyruvate kinase catalyzes the last step in glycolysis converting the substrate phosphoenolpyruvate (PEP) into pyruvate, while producing one molecule of ATP per reaction per cycle (Figure 1A).
10. PKLR (Pyruvate kinase PKLR) down-regulates the quantity of phosphonatoenolpyruvate (small molecule) by chemical modification.
  Evidence (PMID 15996096; Homo sapiens): Pyruvate kinase (PK)1 is an important regulatory enzyme that is able to generate ATP under hypoxic conditions as well as regulate glucose consumption. Pyruvate kinase catalyzes the last step in glycolysis converting the substrate phosphoenolpyruvate (PEP) into pyruvate, while producing one molecule of ATP per reaction per cycle (Figure 1A).
11. PKM (Pyruvate kinase PKM) down-regulates the quantity of phosphonatoenolpyruvate (small molecule) by chemical modification.
  Evidence (PMID 15996096; Homo sapiens): Pyruvate kinase (PK)1 is an important regulatory enzyme that is able to generate ATP under hypoxic conditions as well as regulate glucose consumption. Pyruvate kinase catalyzes the last step in glycolysis converting the substrate phosphoenolpyruvate (PEP) into pyruvate, while producing one molecule of ATP per reaction per cycle (Figure 1A).